RHEA:79415: L-alanyl-L-lysine(out) = L-alanyl-L-lysine(in)

Left side:
- L-alanyl-L-lysine [Ala-Lys(1+)] (outside): CHEBI:192470; formula C9H20N3O3, charge 1; SMILES C[C@H]([NH3+])C(=O)N[C@@H](CCCC[NH3+])C(=O)[O-]
Right side:
- L-alanyl-L-lysine [Ala-Lys(1+)] (inside): CHEBI:192470; formula C9H20N3O3, charge 1; SMILES C[C@H]([NH3+])C(=O)N[C@@H](CCCC[NH3+])C(=O)[O-]
Reaction SMILES (left to right): C[C@H]([NH3+])C(=O)N[C@@H](CCCC[NH3+])C(=O)[O-]>>C[C@H]([NH3+])C(=O)N[C@@H](CCCC[NH3+])C(=O)[O-]
Status: approved, transport across a membrane, chemically balanced.
Specific form of: L-alpha-aminoacyl-L-lysine(out) = L-alpha-aminoacyl-L-lysine(in) (RHEA:79383)

Enzymes curated in Swiss-Prot (6 proteins, 6 organisms):
- Homo sapiens (Human): MFSD1, Lysosomal dipeptide transporter MFSD1 (Q9H3U5; experimental; PMID:38507452)
- Bos taurus (Bovine): MFSD1, Lysosomal dipeptide transporter MFSD1 (Q1JQC1; by similarity)
- Danio rerio (Zebrafish) (Brachydanio rerio): mfsd1, Lysosomal dipeptide transporter MFSD1 (Q32LQ6; by similarity)
- Gallus gallus (Chicken): MFSD1, Lysosomal dipeptide transporter MFSD1 (Q5ZIT9; by similarity)
- Mus musculus (Mouse): Mfsd1, Lysosomal dipeptide transporter MFSD1 (Q9DC37; by similarity)
- Pongo abelii (Sumatran orangutan) (Pongo pygmaeus abelii): MFSD1, Lysosomal dipeptide transporter MFSD1 (Q5R8G5; by similarity)

Literature: PMID:38507452
